Regulon: codY regulon
Species: Bacillus subtilis 168
Database: SubtiWiki
Description: transcriptional pleiotropic repressor
Regulator gene: transcriptional regulator, GTP and BCAA-dependent
Function: regulation of a large regulon in response to branched-chain amino acid limitation
Locus: BSU_16170
References: PMID 18083814, 17982469, 15802253, 12618455, 23569278, 24462007, 24843172, 31944451, 32611709

Activated targets (19):
Operon pksC-pksD-pksE-acpK-pksF-pksG-pksH-pksI-pksJ-pksL-pksM-pksN-pksR
  - pksC (BSU_17100), bacillaene synthase trans-acting acyltransferase
  - pksD (BSU_17110), unknown
  - pksE (BSU_17120), unknown
  - acpK (BSU_17130), acyl carrier protein
  - pksF (BSU_17140), unknown
  - pksG (BSU_17150), hydroxymethylglutaryl CoA synthase
  - pksH (BSU_17160), unknown
  - pksI (BSU_17170), unknown
  - pksJ (BSU_17180), polyketide synthase
  - pksL (BSU_17190), polyketide synthase of type I
  - pksM (BSU_17200), polyketide synthase
  - pksN (BSU_17210), polyketide synthase of type I
  - pksR (BSU_17220), polyketide synthase
Operon metN-metP-metQ
  - metN (BSU_32750), methionine ABC transporter (ATP-binding protein)
  - metP (BSU_32740), methionine ABC transporter, permease
  - metQ (BSU_32730), methionine ABC transporter (binding lipoprotein)
- ackA (BSU_29470), acetate kinase
- guaB (BSU_00090), IMP dehydrogenase
- guaC (BSU_32130), GMP reductase

Repressed targets (169):
- scoC (BSU_09990), transcriptional repressor (MarR family)
- comK (BSU_10420), competence transcription factor (CTF)
Operon ylxF-fliK-flgD-flgE-swrD-fliL-fliM-fliY-cheY-fliO-fliP-fliQ-fliR-flhB-flhA-flhF-flhG-cheB-cheA-cheW-cheC-cheD-sigD-swrB
  - ylxF (BSU_16260), unknown
  - fliK (BSU_16270), flagellar hook-length control
  - flgD (BSU_16280), flagellar hook cap
  - flgE (BSU_16290), flagellar hook protein
  - swrD (BSU_16299), swarming protein
  - fliL (BSU_16300), flagellar protein required for flagellar formation, membrane protein
  - fliM (BSU_16310), flagellar C ring protein
  - fliY (BSU_16320), flagellar C ring protein
  - cheY (BSU_16330), two-component response regulator
  - fliO (BSU_16340), part of the type III CORE export apparatus
  - fliP (BSU_16350), part of the type III CORE export apparatus
  - fliQ (BSU_16360), part of the type III CORE export apparatus
  - fliR (BSU_16370), part of the type III CORE export apparatus
  - flhB (BSU_16380), part of the type III CORE export apparatus
  - flhA (BSU_16390), part of the type III CORE export apparatus
  - flhF (BSU_16400), signal recognition particle-like GTPase
  - flhG (BSU_16410), GTPase activating protein
  - cheB (BSU_16420), MCP-glutamate methylesterase / two-component response regulator-like
  - cheA (BSU_16430), two-component sensor kinase
  - cheW (BSU_16440), CheA modulator
  - cheC (BSU_16450), CheY-P phosphatase
  - cheD (BSU_16460), protein deaminase, CheC activity modulator
  - sigD (BSU_16470), RNA polymerase sigma factor SigD
  - swrB (BSU_16480), unknown
Operon hutP-hutH-hutU-hutI-hutG-hutM
  - hutP (BSU_39340), transcriptional antiterminator
  - hutH (BSU_39350), histidase
  - hutU (BSU_39360), urocanase
  - hutI (BSU_39370), imidazolone-5-propionate hydrolase
  - hutG (BSU_39380), formiminoglutamate hydrolase
  - hutM (BSU_39390), histidine permease
Operon ptb-bcd-buk-lpdV-bkdAA-bkdAB-bkdB
  - ptb (BSU_24090), phosphate butyryltransferase
  - bcd (BSU_24080), valine dehydrogenase, isoleucine dehydrogenase, L-leucine dehydrogenase
  - buk (BSU_24070), butyrate kinase
  - lpdV (BSU_24060), 2-oxoisovalerate dehydrogenase (E3 subunit, dihydrolipoamide dehydrogenase)
  - bkdAA (BSU_24050), 2-oxoisovalerate dehydrogenase (E1 alpha subunit)
  - bkdAB (BSU_24040), 2-oxoisovalerate dehydrogenase (E1 beta subunit)
  - bkdB (BSU_24030), 2-oxoisovalerate dehydrogenase (E2 subunit, lipoamide acyltransferase)
- thrD (BSU_03790), aspartokinase III
Operon nupN-nupO-nupP-nupQ
  - nupN (BSU_31540), lipoprotein, part of guanosine transporter
  - nupO (BSU_31550), ABC transporter for guanosine
  - nupP (BSU_31560), ABC transporter for guanosine
  - nupQ (BSU_31570), ABC transporter for guanosine
- frlP (BSU_32550), fructosevaline ABC transporter (ATP-binding protein)
Operon frlB-frlO-frlN-frlM-frlD-frlP
  - frlB (BSU_32610), fructoselysine-6-P-glycosidase
  - frlO (BSU_32600), fructosevaline ABC transporter (binding protein)
  - frlN (BSU_32590), fructosevaline ABC transporter (permease)
  - frlM (BSU_32580), fructosevaline ABC transporter (permease)
  - frlD (BSU_32570), fructosamine kinase
- phrE (BSU_25840), phosphatase (RapE) regulator
Operon yxbB-yxbA-yxnB
  - yxbB (BSU_39890), putative S-adenosyl-L-methionine-dependent methyltransferase
  - yxbA (BSU_39900), putative D-aspartate ligase
  - yxnB (BSU_39910), unknown
Operon kinB-kapB
  - kinB (BSU_31450), two-component sensor kinase
  - kapB (BSU_31460), activator of KinB in the initiation of sporulation
Operon bacA-bacB-bacC-bacD-bacE-bacF
  - bacA (BSU_37740), anticapsin biosynthesis protein, prephenate decarboxylase
  - bacB (BSU_37730), oxidase
  - bacC (BSU_37720), dihydroanticapsin 7-dehydrogenase
  - bacD (BSU_37710), alanine-anticapsin ligase
  - bacE (BSU_37700), efflux protein for bacilysin excretion
  - bacF (BSU_37690), pyridoxal 5-phosphate-dependent stereospecific aminotransferase
Operon yxbC-yxbD
  - yxbC (BSU_39880), unknown
  - yxbD (BSU_39870), unknown
- ansZ (BSU_02690), L-asparaginase
Operon acsA-ytzK
  - acsA (BSU_29680), acetyl-CoA synthetase)
  - ytzK (BSU_29679), unknown
Operon rapC-phrC
  - rapC (BSU_03770), response regulator aspartate phosphatase
  - phrC (BSU_03780), phosphatase (RapC) regulator / competence and sporulation stimulating factor (CSF)
Operon citB-yneN
  - citB (BSU_18000), aconitase, trigger enzyme
  - yneN (BSU_18010), unknown
Operon flgB-flgC-fliE-fliF-fliG-fliH-fliI-fliJ-ylxF-fliK-flgD-flgE-swrD-fliL-fliM-fliY-cheY-fliO-fliP-fliQ-fliR-flhB-flhA-flhF-flhG-cheB-cheA-cheW-cheC-cheD-sigD-swrB
  - flgB (BSU_16180), flagellar basal-body rod protein
  - flgC (BSU_16190), flagellar basal-body rod protein
  - fliE (BSU_16200), flagellar hook-basal body protein
  - fliF (BSU_16210), flagellar basal-body M-ring protein
  - fliG (BSU_16220), flagellar C ring protein
  - fliH (BSU_16230), flagellar assembly protein
  - fliI (BSU_16240), flagellar-specific ATPase
  - fliJ (BSU_16250), flagellar protein required for formation of basal body
Operon srfAA-srfAB-comS-srfAC-srfAD
  - srfAA (BSU_03480), surfactin synthetase / competence
  - srfAB (BSU_03490), surfactin synthetase / competence
  - comS (BSU_03500), antiadaptor protein (anti-MecA)
  - srfAC (BSU_03510), surfactin synthetase / competence
  - srfAD (BSU_03520), surfactin synthetase / competence
Operon trmFO-codV-clpQ-clpY-codY
  - trmFO (BSU_16130), tRNA:m(5)U-54 methyltransferase
  - codV (BSU_16140), site-specific integrase/recombinase
  - clpQ (BSU_16150), two-component ATP-dependent protease
  - clpY (BSU_16160), two-component ATP-dependent protease, ATPase subunit
  - codY (BSU_16170), transcriptional pleiotropic repressor
- gabP (BSU_06310), gamma-aminobutyrate permease
Operon dppA-dppB-dppC-dppD-dppE
  - dppA (BSU_12920), D-alanyl-aminopeptidase
  - dppB (BSU_12930), dipeptide ABC transporter (permease)
  - dppC (BSU_12940), dipeptide ABC transporter (permease)
  - dppD (BSU_12950), dipeptide ABC transporter (ATP-binding protein)
  - dppE (BSU_12960), dipeptide ABC transporter (dipeptide-binding protein)
Operon yxbB-yxbA-yxnB-asnH-yxaM
  - asnH (BSU_39920), asparagine synthetase (glutamine-hydrolysing)
  - yxaM (BSU_39930), unknown
- aprE (BSU_10300), extracellular alkaline serine protease (subtilisin E)
- ylmA (BSU_15340), unknown
Operon rocD-rocE-rocF
  - rocD (BSU_40340), ornithine transaminase
  - rocE (BSU_40330), amino acid permease
  - rocF (BSU_40320), arginase
Operon putB-putC-putP
  - putB (BSU_03200), proline dehydrogenase (L-proline, FAD)
  - putC (BSU_03210), 1-pyrroline-5-carboxylate dehydrogenase
  - putP (BSU_03220), high affinity proline permease
- ilvD (BSU_21870), dihydroxy-acid dehydratase (2,3-dihydroxy-3-methylbutyrate, 2,3-dihydroxy-3-methylpentanoate)
Operon ilvA-ypmP
  - ilvA (BSU_21770), threonine dehydratase
  - ypmP (BSU_21760), unknown
Operon ureA-ureB-ureC
  - ureA (BSU_36660), urease (gamma subunit)
  - ureB (BSU_36650), urease (beta subunit)
  - ureC (BSU_36640), urease (alpha subunit)
Operon yuiA-yuiB
  - yuiA (BSU_32090), unknown
  - yuiB (BSU_32080), unknown
- braB (BSU_29600), branched-chain amino acid transporter
Operon ilvB-ilvH-ilvC-leuA-leuB-leuC-leuD
  - ilvB (BSU_28310), acetolactate synthase (large subunit)
  - ilvH (BSU_28300), acetolactate synthase (small subunit)
  - ilvC (BSU_28290), ketol-acid reductoisomerase (2-acetolactate, ketopantoate)
  - leuA (BSU_28280), 2-isopropylmalate synthase
  - leuB (BSU_28270), 3-isopropylmalate dehydrogenase
  - leuC (BSU_28260), 3-isopropylmalate dehydratase (large subunit)
  - leuD (BSU_28250), 3-isopropylmalate dehydratase (small subunit)
- nprE (BSU_14700), extracellular neutral protease B
Operon rapE-phrE
  - rapE (BSU_25830), response regulator aspartate phosphatase
- yuiC (BSU_32070), stationary phase survival protein, sporulation protein
- ispA (BSU_13190), intracellular serine protease
Operon acsA-ytzK-tyrS
  - tyrS (BSU_29670), tyrosyl-tRNA synthetase (major)
- ilvK (BSU_38550), branched-chain amino acid aminotransferase
Operon rapA-phrA
  - rapA (BSU_12430), response regulator aspartate phosphatase
  - phrA (BSU_12440), phosphatase (RapA) inhibitor
- hag (BSU_35360), flagellin protein
Operon rocA-rocB-rocC
  - rocA (BSU_37780), 3-hydroxy-1-pyrroline-5-carboxylate dehydrogenase
  - rocB (BSU_37770), N-carbamoyl-L-ornithine hydrolase
  - rocC (BSU_37760), major transporter for arginine
- ilvE (BSU_02390), branched-chain amino acid aminotransferase
- vpr (BSU_38090), minor extracellular serine protease
- amhX (BSU_03010), amidohydrolase
Operon hom-thrC-thrB
  - hom (BSU_32260), homoserine dehydrogenase (NADPH)
  - thrC (BSU_32250), threonine synthase
  - thrB (BSU_32240), homoserine kinase
- ycgA (BSU_03020), unknown
Operon appD-appF-appA/1-appA/2-appB-appC
  - appD (BSU_11360), oligopeptide ABC transporter (ATP-binding protein))
  - appF (BSU_11370), oligopeptide ABC transporter (ATP-binding protein)
  - appA/1 (BSU_11381), oligopeptide ABC transporter
  - appA/2 (BSU_11382), oligopeptide ABC transporter
  - appB (BSU_11390), oligopeptide ABC transporter (permease)
  - appC (BSU_11400), oligopeptide ABC transporter (permease)
- bcaP (BSU_09460), amino acid transporter
Operon argC-argJ-argB-argD-carA-carB-argF
  - argC (BSU_11190), N-acetyl-g-glutamyl-phosphate reductase
  - argJ (BSU_11200), N-acetylglutamate synthase
  - argB (BSU_11210), N-acetylglutamate 5-phosphotransferase (a.k.a. acetylglutamate kinase)
  - argD (BSU_11220), acetylornithine transaminase
  - carA (BSU_11230), carbamoyl-P transferase (arginine) (subunit A)
  - carB (BSU_11240), carbamoyl-P transferase (arginine) (subunit B)
  - argF (BSU_11250), ornithine carbamoyltransferase
Operon oppA-oppB-oppC-oppD-oppF
  - oppA (BSU_11430), oligopeptide ABC transporter (binding protein)
  - oppB (BSU_11440), oligopeptide ABC transporter (permease)
  - oppC (BSU_11450), oligopeptide ABC transporter (permease)
  - oppD (BSU_11460), oligopeptide ABC transporter (ATP-binding protein)
  - oppF (BSU_11470), oligopeptide ABC transporter (ATP-binding protein)
Operon dppA-dppB-dppC-dppD-dppE-ykfA-ykfB-ykfC-ykfD
  - ykfA (BSU_12970), unknown
  - ykfB (BSU_12980), L-Ala-D/L-Glu epimerase
  - ykfC (BSU_12990), D-glutamyl-L-amino acid peptidase
  - ykfD (BSU_13000), dipeptide ABC transporter (permease)
Operon yhjC-yhjB
  - yhjC (BSU_10460), unknown
  - yhjB (BSU_10450), unknown
- bkdR (BSU_24100), transcriptional activator (for SigL-dependent promoter)
Operon mpr-ybfJ
  - mpr (BSU_02240), extracellular metalloprotease
  - ybfJ (BSU_02250), unknown
- bacG (BSU_37680), short chain reductase
